# Credazine
KEGG compound C19116

Properties:
Formula: C11H10N2O
Exact mass: 186.0793
Mol weight: 186.2099

Classification:
Pesticides > Obsolete pesticides > Herbicides > Others

Cross-references:
CAS: 14491-59-9
PubChem: 124489788
ChEBI: 82237
